One subsystem of OptFlux repository model iAK692, a genome-scale metabolic model of an organism that the file does not name: 2 reactions.

reaction | equation | compartment | EC | gene rule | PMID
L-asparagine transport via diffusion (extracellular to periplasm) | L-asparagine [cytosol] ⇌ L-asparagine [extra_organism] | several | - | - | - Closed in the default model.
Boundary reactions, extra_organism, closed by default: L-asparagine.

Subsystem: L-Asparagine exchange